Relations of Homo sapiens (R)-4'-phosphonatopantothenate(3-) in HumanCyc, through Pathway Commons
The pairs below are inferred automatically from reactions and complexes. Any citations are for those, not for the pair itself.

(R)-4'-phosphonatopantothenate(3-) is used to produce cytidine 5'-monophosphate(2-) [PMID 11923312, 12906824, 15893380].
(R)-4'-phosphonatopantothenate(3-) reacts with CTP(4-) [PMID 11923312, 12906824, 15893380].